An enzyme

[Reaction]
- breaks a beta-(1->4) bond in the backbone of a xyloglucan and transfers the xyloglucanyl segment on to O-4 of the non-reducing terminal glucose residue of an acceptor, which can be a xyloglucan or an oligosaccharide of xyloglucan

Name of this enzyme: xyloglucan:xyloglucosyl transferase
EC 2.4.1.207
Class: Transferases > Glycosyltransferases > Hexosyltransferases
Systematic name: xyloglucan:xyloglucan xyloglucanotransferase
Also called: endo-xyloglucan transferase; xyloglucan endotransglycosylase

[Comment]
- Does not use cello-oligosaccharides as either donor or acceptor.

[Orthologs]
- xyloglucan:xyloglucosyl transferase TCH4 (TCH4, K14504): Arabidopsis TCH4
- xyloglucan:xyloglucosyl transferase (K08235): Arabidopsis XTH33, XTH8, XTH28, XTH30, XTH17, EXGT-A3, XTH4, XTH10, XTH21, XTH32, XTH16, XTH3, XTH31, XTH11, XTH9, XTH1, XTH2, XTH15, XTH29, XTR6, XTH14, XTH26, XTH24, XTH18, XTH19, XTH7, XTH5, XTH20, XTH12, XTH13, XTH25, XTH6

[History]
- EC 2.4.1.207 created 1999

[References]
- Fry SC et al. Xyloglucan endotransglycosylase, a new wall-loosening enzyme activity from plants. Biochem J 282 ( Pt 3):821-8 (1992) PMID:1554366
- Nishitani K and Tominaga R. Endo-xyloglucan transferase, a novel class of glycosyltransferase that catalyzes transfer of a segment of xyloglucan molecule to another xyloglucan molecule. J Biol Chem 267:21058-64 (1992) PMID:1400418
- de Silva J et al. Molecular characterization of a xyloglucan-specific endo-(1-->4)-beta-D-glucanase (xyloglucan endo-transglycosylase) from nasturtium seeds. Plant J 3:701-11 (1993) PMID:8374619
- Lorences EP and Fry SC. Xyloglucan oligosaccharides with at least two alpha-D-xylose residues act as acceptor substrates for xyloglucan endotransglycosylase and promote the depolymerisation of xyloglucan. Plant Physiol 88:105-112 (1993)
